Organism: Homo sapiens
Source: DisGeNet, disease

Members (3):
- ATIC, LCA5, RPE65

Category: Blindness, Hysterical